TATDN1 (TatD DNase domain containing 1)
Signalling relations curated in SPIKE. Organism: Homo sapiens.

Interacts with: ATP1A3 (IP) [PMID 16713569]